chitin (Homo sapiens): relations recorded in Recon X
The pairs below are inferred automatically from reactions and complexes. Any citations are for those, not for the pair itself.

chitin is used to produce N,N'-diacetylchitobiose [PMID 17267599]; aldehydo-N-acetyl-D-glucosamine [PMID 11085997].